D-glutamate(D-aspartate) oxidase
EC 1.4.3.15
Class: Oxidoreductases > Acting on the CH-NH2 group of donors > With oxygen as acceptor
Systematic name: D-glutamate(D-aspartate):oxygen oxidoreductase (deaminating)
Also called: D-glutamic-aspartic oxidase; D-monoaminodicarboxylic acid oxidase

[Reaction]
(1) D-glutamate + H2O + O2 = 2-oxoglutarate + NH3 + H2O2
(2) D-aspartate + H2O + O2 = oxaloacetate + NH3 + H2O2

[Reactions in KEGG]
D-Aspartate + H2O + Oxygen <=> Oxaloacetate + Ammonia + Hydrogen peroxide (R00359)
D-Glutamate + H2O + Oxygen <=> 2-Oxoglutarate + Ammonia + Hydrogen peroxide (R00279)

[Substrates]
D-glutamate; H2O; O2; D-aspartate

[Products]
2-oxoglutarate; NH3; H2O2; oxaloacetate

[Pathways]
Alanine, aspartate and glutamate metabolism (map00250)
D-Amino acid metabolism (map00470)
Metabolic pathways (map01100)

[Comment]
A flavoprotein (FAD). D-Glutamate and D-aspartate are oxidized at the same rate. Other D-monoaminodicarboxylates, and other D- and L-amino acids, are not oxidized. cf. EC 1.4.3.7, D-glutamate oxidase and EC 1.4.3.1, D-aspartate oxidase.

[History]
EC 1.4.3.15 created 1983, modified 2012

[References]
Mizushima S. Purified D-glutamic-aspartic oxidase of Aspergillus ustus. J Gen Appl Microbiol 3:233-239 (1957)
